Cellular mechanisms mediating activity-dependent translational control
Comprehensive Genome-Wide Approaches to Activity-Dependent Translational Control in Neurons. Han Kyoung Choe, et al. Int J Mol Sci. 2020 Mar;21(5):1592. PMC7084349, Figure 1

Cellular mechanisms mediating activity-dependent translational control. Intracellular signaling pathways that link neuronal activity to the regulation of mRNA translation can be classified into the modification of translation factors, mTOR signaling pathway, and local translational control. Phosphorylation of eIF2 by GCN2/PKR and phosphorylation of eEF2 by eEF2K either activates or represses mRNA translation, respectively. mTOR complex is activated by a series of signaling cascade comprised of PI3K-AKT-TSC and affects protein synthesis through 4E-BPs and S6K1. Local translational regulation involves reversible post-translational modifications of FMRP as well as the maturation of miRNA.

Possible Homo sapiens genes, matched automatically to the figure's text: MTOR, EEF2K, ELF2, EEF2
